A biosynthetic gene cluster
Organism: Vibrio fluvialis ATCC 33809 (NCBI taxon 676)
Biosynthetic class: ribosomal, RiPP (RiPP type Methanobactin)
Locus: CP014035.2, positions 721195-723603. Evidence linking the locus to the compound: Enzymatic assays [doi:10.1021/jacs.3c11740]; Heterologous expression [doi:10.1021/jacs.3c11740]
Annotation: completeness partial, quality low, entry retired (Missing compound name).

The sequence of the ribosomally translated product, MovA, did not appear to be within the locus of MovBCX. However, its nucleotide and AA sequence are provided in the publication.

References: doi:10.1021/jacs.3c11740

This cluster makes  (MIBiG BGC0002946).

